Pectin degradation in Opitutus terrae (strain DSM 11246 / JCM 15787 / PB90-1)

Class: Glycan metabolism

Sub-pathway: 2-dehydro-3-deoxy-D-gluconate from pectin
Step 4 of 5: 4-deoxy-L-threo-5-hexosulose-uronate ketol-isomerase, gene kduI (Oter_4263), UniProt B1ZP50, EC 5.3.1.17
  5-dehydro-4-deoxy-D-glucuronate = 3-deoxy-D-glycero-2,5-hexodiulosonate [RHEA:23896]
  Cofactors: Zn(2+)
  Function: Catalyzes the isomerization of 5-dehydro-4-deoxy-D-glucuronate to 3-deoxy-D-glycero-2,5-hexodiulosonate.
